Relations of Homo sapiens SLC4A2 in Recon X, through Pathway Commons
The pairs below are inferred automatically from reactions and complexes. Any citations are for those, not for the pair itself.

SLC4A2 catalyses a step that follows the step catalysed by CA1 [PMID 7574487, 11101628, 11172051, 11302728, 11676494, 12027221 and 2 more]; CA12 [PMID 7574487, 11101628, 11172051, 11302728, 11676494, 12027221 and 2 more]; CA13 [PMID 7574487, 11101628, 11172051, 11302728, 11676494, 12027221 and 2 more]; CA2 [PMID 7574487, 11101628, 11172051, 11302728, 11676494, 12027221 and 2 more]; CA3 [PMID 7574487, 11101628, 11172051, 11302728, 11676494, 12027221 and 2 more]; CA4 [PMID 7574487, 11101628, 11172051, 11302728, 11676494, 12027221 and 2 more]; CA7 [PMID 7574487, 11101628, 11172051, 11302728, 11676494, 12027221 and 2 more]; CA9 [PMID 7574487, 11101628, 11172051, 11302728, 11676494, 12027221 and 2 more]; CLTRN [PMID 11302728, 12027221, 14722772, 15632147, 18195088, 18400692 and 2 more]; LPO [PMID 10753880, 11302728, 12027221, 14722772]; PRDX6 [PMID 10753880, 11302728, 12027221, 14722772]; RRM1 [PMID 1324004, 2206910, 11302728, 12027221, 12719981, 14722772 and 4 more]; RRM2 [PMID 1324004, 2206910, 11302728, 12027221, 12719981, 14722772 and 4 more]; RRM2B [PMID 1324004, 2206910, 11302728, 12027221, 12719981, 14722772 and 4 more]; SLC11A2 [PMID 11076394, 11076396, 11302728, 12027221, 14579113, 14722772]; SLC12A1 [PMID 7629105, 8640224, 10617769, 11302728, 12027221, 12657561 and 2 more]; SLC12A3 [PMID 8528245, 8670281, 8812482, 11302728, 12027221, 12739168 and 1 more]; SLC12A4 [PMID 2594752, 3015590, 7506871, 7530501, 7683425, 7923606 and 20 more]; SLC12A5 [PMID 2594752, 3015590, 7506871, 7530501, 7683425, 7923606 and 20 more]; SLC12A6 [PMID 2594752, 3015590, 7506871, 7530501, 7683425, 7923606 and 20 more]; SLC12A7 [PMID 2594752, 3015590, 7506871, 7530501, 7683425, 7923606 and 20 more]; SLC13A3 [PMID 11076394, 11076396, 11302728, 12027221, 14579113, 14722772]; SLC26A1 [PMID 11302728, 12027221, 12759755, 14722772]; SLC26A11 [PMID 11302728, 12027221, 12759755, 14722772]; SLC26A2 [PMID 11302728, 12027221, 12759755, 14722772].
SLC4A2 catalyses a step that follows the step catalysed by SLC26A3 [PMID 11302728, 12027221, 12759755, 14722772]; SLC26A4 [PMID 11302728, 12027221, 12759755, 14722772]; SLC26A7 [PMID 1315307, 1321750, 1379744, 1664410, 1849271, 2155780 and 64 more]; SLC26A9 [PMID 1315307, 1321750, 1379744, 1664410, 1849271, 2155780 and 64 more]; SLC4A10 [PMID 2594752, 3015590, 7506871, 7530501, 7683425, 7923606 and 13 more]; SLC4A7 [PMID 10993873, 11302728, 11875267, 12027221, 14722772]; SLC4A8 [PMID 2594752, 3015590, 7506871, 7530501, 7683425, 7923606 and 13 more]; SLC6A14 [PMID 11302728, 12027221, 14722772, 18195088]; SLC6A20 [PMID 11302728, 12027221, 14722772, 15632147, 18195088, 18400692 and 2 more]; SLC6A5 [PMID 11302728, 12027221, 12719981, 14722772]; SLC6A6 [PMID 1324004, 2206910, 11302728, 12027221, 12719981, 14722772 and 4 more]; SLC7A9 [PMID 11076394, 11076396, 11302728, 12027221, 12811560, 14579113 and 1 more]; SLCO1A2 [PMID 8787677, 9007731, 9334206, 11302728, 12027221, 12507753 and 1 more]; SLCO1B1 [PMID 9007731, 9334206, 10358072, 11302728, 12027221, 12507753 and 1 more]; SLCO1C1 [PMID 9007731, 9334206, 11302728, 12027221, 12507753, 14722772]; SLCO2A1 [PMID 8787677, 9334206, 11302728, 12027221, 12507753, 14722772]; SLCO2B1 [PMID 9007731, 9334206, 11302728, 12027221, 12507753, 14722772]; SLCO3A1 [PMID 8787677, 9007731, 9334206, 11302728, 12027221, 12507753 and 1 more]; SLCO4A1 [PMID 8787677, 9007731, 9334206, 11302728, 12027221, 12507753 and 1 more].
SLC4A2 catalyses a step that precedes the step catalysed by ACACA [PMID 11302728, 12027221, 14722772]; ACACB [PMID 11302728, 12027221, 14722772]; CA1 [PMID 7574487, 11101628, 11172051, 11302728, 11676494, 12027221 and 2 more]; CA12 [PMID 1311094, 2111324, 2594752, 3015590, 7506871, 7530501 and 31 more]; CA13 [PMID 7574487, 11101628, 11172051, 11302728, 11676494, 12027221 and 2 more]; CA2 [PMID 7574487, 11101628, 11172051, 11302728, 11676494, 12027221 and 2 more]; CA3 [PMID 7574487, 11101628, 11172051, 11302728, 11676494, 12027221 and 2 more]; CA4 [PMID 1311094, 2111324, 2594752, 3015590, 7506871, 7530501 and 31 more]; CA7 [PMID 7574487, 11101628, 11172051, 11302728, 11676494, 12027221 and 2 more]; CA9 [PMID 1311094, 2111324, 2594752, 3015590, 7506871, 7530501 and 31 more]; CAD [PMID 11302728, 12027221, 14722772]; CLTRN [PMID 11302728, 12027221, 14722772, 15632147, 18195088, 18400692 and 2 more]; LPO [PMID 10753880, 11302728, 12027221, 14722772]; PRDX6 [PMID 10753880, 11302728, 12027221, 14722772]; RRM1 [PMID 1324004, 2206910, 11302728, 12027221, 12719981, 14722772 and 4 more]; RRM2 [PMID 1324004, 2206910, 11302728, 12027221, 12719981, 14722772 and 4 more]; RRM2B [PMID 1324004, 2206910, 11302728, 12027221, 12719981, 14722772 and 4 more]; SLC11A2 [PMID 11076394, 11076396, 11302728, 12027221, 14579113, 14722772]; SLC12A1 [PMID 7629105, 8640224, 10617769, 11302728, 12027221, 12657561 and 2 more]; SLC12A3 [PMID 8528245, 8670281, 8812482, 11302728, 12027221, 12739168 and 1 more]; SLC12A4 [PMID 2594752, 3015590, 7506871, 7530501, 7683425, 7923606 and 20 more]; SLC12A5 [PMID 2594752, 3015590, 7506871, 7530501, 7683425, 7923606 and 20 more]; SLC12A6 [PMID 2594752, 3015590, 7506871, 7530501, 7683425, 7923606 and 21 more]; SLC12A7 [PMID 2594752, 3015590, 7506871, 7530501, 7683425, 7923606 and 20 more]; SLC13A3 [PMID 11076394, 11076396, 11302728, 12027221, 14579113, 14722772].
SLC4A2 catalyses a step that precedes the step catalysed by SLC26A1 [PMID 11302728, 12027221, 12759755, 14722772]; SLC26A11 [PMID 11302728, 12027221, 12759755, 14722772]; SLC26A2 [PMID 11302728, 12027221, 12759755, 14722772]; SLC26A3 [PMID 11302728, 12027221, 12759755, 14722772]; SLC26A4 [PMID 11302728, 12027221, 12759755, 14722772]; SLC26A7 [PMID 1315307, 1321750, 1379744, 1664410, 1849271, 2155780 and 64 more]; SLC26A9 [PMID 1315307, 1321750, 1379744, 1664410, 1849271, 2155780 and 64 more]; SLC4A10 [PMID 2594752, 3015590, 7506871, 7530501, 7683425, 7923606 and 13 more]; SLC4A7 [PMID 10993873, 11302728, 11875267, 12027221, 14722772]; SLC4A8 [PMID 2594752, 3015590, 7506871, 7530501, 7683425, 7923606 and 13 more]; SLC6A14 [PMID 11302728, 12027221, 14722772, 18195088]; SLC6A20 [PMID 11302728, 12027221, 14722772, 15632147, 18195088, 18400692 and 2 more]; SLC6A5 [PMID 11302728, 12027221, 12719981, 14722772]; SLC6A6 [PMID 1324004, 2206910, 11302728, 12027221, 12719981, 14722772 and 4 more]; SLC7A9 [PMID 11076394, 11076396, 11302728, 12027221, 12811560, 14579113 and 1 more]; SLCO1A2 [PMID 8787677, 9007731, 9334206, 11302728, 12027221, 12507753 and 1 more]; SLCO1B1 [PMID 9007731, 9334206, 10358072, 11302728, 12027221, 12507753 and 1 more]; SLCO1C1 [PMID 9007731, 9334206, 11302728, 12027221, 12507753, 14722772]; SLCO2A1 [PMID 8787677, 9334206, 11302728, 12027221, 12507753, 14722772]; SLCO2B1 [PMID 9007731, 9334206, 11302728, 12027221, 12507753, 14722772]; SLCO3A1 [PMID 8787677, 9007731, 9334206, 11302728, 12027221, 12507753 and 1 more]; SLCO4A1 [PMID 8787677, 9007731, 9334206, 11302728, 12027221, 12507753 and 1 more].
SLC4A2 controls transport of the chemical chloride [PMID 2594752, 3015590, 7506871, 7530501, 7683425, 7923606 and 11 more]; hydrogencarbonate [PMID 2594752, 3015590, 7506871, 7530501, 7683425, 7923606 and 11 more].